Curated chemical-gene interactions, Comparative Toxicogenomics Database
Organism: Homo sapiens

The compound results in decreased expression of protein:
- KLK1 (PMID 11912256)

Interactions in context:
- CYP2E1 gene polymorphism affects the susceptibility to the compound (PMID 14696128)
- GSTM1 gene polymorphism affects the susceptibility to the compound (PMID 14696128)
- GSTT1 gene polymorphism affects the susceptibility to the compound (PMID 14696128)

Effects on cell and tissue processes:
- the compound results in increased cadmium ion transport, in Blood (PMID 23238610)
- [the compound results in increased cadmium ion transport] which results in increased abundance of Cadmium, in Blood (PMID 23238610)
- the compound results in increased lead ion transport, in Blood (PMID 23238610)
- [the compound results in increased lead ion transport] which results in increased abundance of Lead, in Blood (PMID 23238610)

Compound: Sodium, Dietary (MeSH D012982)
